L 779976
organism not stated, Comparative Toxicogenomics Database, MeSH C121854

Interactions in context:
- L 779976 binds to and results in increased activity of SSTR2 protein (PMID 15811591, 16162846)
